Pathway: L-serine biosynthesis
Organism: Shewanella amazonensis (strain ATCC BAA-1098 / SB2B)

Class: Amino-acid biosynthesis

Sub-pathway: L-serine from 3-phospho-D-glycerate
Step 2 of 3: Phosphoserine aminotransferase, gene serC (Sama_1732), UniProt A1S6D1, EC 2.6.1.52
  O-phospho-L-serine + 2-oxoglutarate = 3-phosphooxypyruvate + L-glutamate [RHEA:14329]
  4-(phosphooxy)-L-threonine + 2-oxoglutarate = (R)-3-hydroxy-2-oxo-4-phosphooxybutanoate + L-glutamate [RHEA:16573]
  Cofactors: pyridoxal 5'-phosphate
  Location: Cytoplasm
  Evidence for the pathway: by sequence model
